L-arabinokinase
KEGG ortholog K12446
EC: 2.7.1.46

Reactions catalysed:
- ATP + L-Arabinose <=> ADP + beta-L-Arabinose 1-phosphate (R01754)

Pathways:
- Amino sugar and nucleotide sugar metabolism (map00520)
- Metabolic pathways (map01100)
- Biosynthesis of nucleotide sugars (map01250)

Modules:
- UDP-L-Ara biosynthesis, L-Ala => UDP-L-Ala (M00998)

Functional classification:
- Enzymes > 2. Transferases > 2.7  Transferring phosphorus-containing groups > 2.7.1  Phosphotransferases with an alcohol group as acceptor > 2.7.1.46  L-arabinokinase

Genes in model organisms:
- Arabidopsis thaliana (thale cress): AT3G42850, ARA1
- Oryza sativa japonica (Japanese rice): 4328266, 4341977

Cross-references:
- GO: 0009702

References:
- Sherson S et al. The arabinose kinase, ARA1, gene of Arabidopsis is a novel member of the galactose kinase gene family. Plant Mol Biol 39:1003-12 (1999) doi:10.1023/a:1006181908753
